EC 7.2.2.14: P-type Mg(2+) transporter

Other names: magnesium-translocating P-type ATPase; Mg(2+)-importing ATPase; Mg(2+)-transporting ATPase; Mg(2+)-transporting P-type ATPase
Class: Translocases (EC 7.-.-.-) > Catalysing the translocation of inorganic cations (EC 7.2.-.-) > Linked to the hydrolysis of a nucleoside triphosphate (EC 7.2.2.-)
Reaction catalysed:
- Mg(2+)(out) + ATP + H2O = Mg(2+)(in) + ADP + phosphate + H(+)
Rhea reactions: Mg(2+)(out) + ATP + H2O = Mg(2+)(in) + ADP + phosphate + H(+) (RHEA:10260)
Comments:
- A P-type ATPase that undergoes covalent phosphorylation during the transport cycle.
- A bacterial enzyme that imports Mg(2+) with, rather than against, the Mg(2+) electrochemical gradient.
- The enzyme is also involved in Ni(2+) import.
- Formerly EC 3.6.3.2.

Swiss-Prot proteins (5 in 4 organisms):
- Escherichia coli (strain K12): mgtA (P0ABB8)
- Escherichia coli O157:H7: mgtA (P0ABB9)
- Salmonella typhimurium (strain 14028s / SGSC 2262): mgtA (D0ZTB2)
- Salmonella typhimurium (strain LT2 / SGSC1412 / ATCC 700720): mgtA (P36640), mgtB (P22036)
